Reaction: H2O + Gly-Pro-4-methoxy-2-naphthylamide <-> Gly-Pro + 4-Methoxy-2-naphthylamine (SABIO-RK)

Homo sapiens: dipeptidyl-peptidase IV (EC 3.4.14.5), DPP4 (P27487). Source: Isolation and characterization of dipeptidyl peptidase IV from human placenta (PMID 6751824).
  Gly-Pro-4-methoxy-2-naphthylamide + H2O => Gly-Pro + 4-Methoxy-2-naphthylamine; tissue placenta; pH 8, 37 °C; Vmax 0.0006667 katal g^-1, kcat/Km(Gly-Pro-4-methoxy-2-naphthylamide) 4.44e+06 M^-1 s^-1, Km(Gly-Pro-4-methoxy-2-naphthylamide) 1.8e-05 M